A biochemical reaction

Equation
p-Coumaroyl quinic acid + [Reduced NADPH---hemoprotein reductase] + Oxygen <=> Chlorogenate + [Oxidized NADPH---hemoprotein reductase] + H2O

Compounds
- H2O (C00001, H2O)
- Oxygen (C00007, O2)
- Chlorogenate (C00852, C16H18O9)
- [Reduced NADPH---hemoprotein reductase] (C03024)
- [Oxidized NADPH---hemoprotein reductase] (C03161)
- p-Coumaroyl quinic acid (C12208, C16H18O8)

Substrate-product pairs
- Chlorogenate / p-Coumaroyl quinic acid (RC00046)

Pathways
- Phenylpropanoid biosynthesis (map00940)
- Flavonoid biosynthesis (map00941)
- Stilbenoid, diarylheptanoid and gingerol biosynthesis (map00945)
- Biosynthesis of secondary metabolites (map01110)

The reaction described above: trans-5-O-(4-coumaroyl)-D-quinate,[reduced NADPH---hemoprotein reductase]:oxygen oxidoreductase (3'-hydroxylating)
KEGG reaction R04342

Enzymes
- 5-O-(4-coumaroyl)-D-quinate 3'-monooxygenase (EC 1.14.14.96)

Orthologs
- 5-O-(4-coumaroyl)-D-quinate 3'-monooxygenase (CYP98A, C3'H, K09754): Arabidopsis CYP98A3

Cross-references
- RHEA: 16268
